Pathway figure: a) Proposed mechanism of the formation of 13; b) proposed pathway for the formation of 8 via LiBr treatment
Paper: Self‐Assembly of a Customizable Library of Nickel Trifluoromethylation Catalysts via Selective C─F and C─O Bond Cleavage. Aleksandr Sorvanov, et al. Angew Chem Int Ed Engl. 2025 Jun 18;64(32). PMC12322642, S6

Caption: a) Proposed mechanism of the formation of 13; b) proposed pathway for the formation of 8 via LiBr treatment. Selected bond lengths are shown in blue; relative Gibbs free energies are shown in red and given in kcal mol−1. The structures were optimized using M06L[ 53 ] functional and def2‐tzvp[ 54 ] basis set in acetone solvent using the SMD[ 55 ] model
